Unraveling the regulation of sugar beet pulp utilization in the industrially relevant fungus Aspergillus niger
Unraveling the regulation of sugar beet pulp utilization in the industrially relevant fungus Aspergillus niger. Sandra Garrigues, et al. iScience. 2022 Apr 15;25(4):104065. PMC8961234, F4

Hierarchical clustering of genes involved in the major primary carbon metabolic pathways in the A. niger reference (CBS 138852) and selected combinatorial deletion strainsGene expression data are presented for the D-galacturonic acid pathway (A), L-rhamnose pathway (B), the Leloir and oxidoreductive D-galactose pathway (C), Pentose Catabolic Pathway (D), and glycolysis (E). Dashed lines indicate the connections between different pathways when applicable.

Possible Homo sapiens genes, matched automatically to the figure's text: ABRA, AR, GALE
